Organism: Acinetobacter baumannii (strain ATCC 17978 / DSM 105126 / CIP 53.77 / LMG 1025 / NCDC KC755 / 5377)

Member: tRNA-cytidine(32) 2-sulfurtransferase, gene ttcA (A1S_2656), UniProt A3M828, EC 2.8.1.-
  cytidine(32) in tRNA + S-sulfanyl-L-cysteinyl-[cysteine desulfurase] + AH2 + ATP => 2-thiocytidine(32) in tRNA + L-cysteinyl-[cysteine desulfurase] + A + AMP + diphosphate + H(+) [RHEA:57048]
  Cofactors: Mg(2+), [4Fe-4S] cluster
  Location: Cytoplasm
  Function: Catalyzes the ATP-dependent 2-thiolation of cytidine in position 32 of tRNA, to form 2-thiocytidine (s(2)C32). The sulfur atoms are provided by the cysteine/cysteine desulfurase (IscS) system.
  Evidence for the pathway: by sequence model

Pathway: tRNA modification in Acinetobacter baumannii (strain ATCC 17978 / DSM 105126 / CIP 53.77 / LMG 1025 / NCDC KC755 / 5377).
